BioModels MODEL2021747594: Ma2007_HumanMetabol_wEnergy (part 3 of 13)

Publication: PMID 17882155

- Cob(I)yrinate a,c diamide: symbol C06505
- Adenosyl cobyrinate a,c diamide: symbol C06506
- Quinine: symbol C06526
- Parathion: symbol C06604
- Paraoxon: symbol C06606
- Diethylthiophosphoric acid: symbol C06607
- Diethylphosphoric acid: symbol C06608
- Arsenite: symbol C06697
- Chloroacetaldehyde: symbol C06754
- Chloroacetic acid: symbol C06755
- Trichloroethene: symbol C06790
- 2-Deoxy-5-keto-D-gluconic acid 6-phosphate: symbol C06893
- Chloral hydrate: symbol C06899
- Diazepam: symbol C06948
- Phenylacetic acid: symbol C07086
- [eIF5A-precursor]-lysine: symbol C07281
- [eIF5A-precursor]-deoxyhypusine: symbol C07282
- Reduced glutaredoxin: symbol C07292
- Oxidized glutaredoxin: symbol C07293
- Methylarsonate: symbol C07294
- Methylarsonite: symbol C07295
- 4,8,12-Trimethyltridecanoyl-CoA: symbol C07296
- 3-Oxopristanoyl-CoA: symbol C07297
- Dimethylarsinate: symbol C07308
- 2-Hydroxyphytanoyl-CoA: symbol C07343
- 3-Hydroxyquinine: symbol C07344
- Epinine: symbol C07453
- Nordazepam: symbol C07486
- Trichloroethanol: symbol C07490
- Benzpyrene: symbol C07535
- Azelaic acid: symbol C08261
- 3-(Methylthio)propionic acid: symbol C08276
- Docosanoic acid: symbol C08281
- Lophenol: symbol C08825
- Harman: symbol C09209
- Tetrahydrofolyl-[Glu](2): symbol C09332
- (-)-Salsoline: symbol C09640
- (-)-Salsolinol: symbol C09642
- (-)-Epicatechin: symbol C09727
- Benzamide: symbol C09815
- (Hydroxymethylphenyl)succinyl-CoA: symbol C09819
- Benzoylsuccinyl-CoA: symbol C09820
- Picolinic acid: symbol C10164
- Bromobenzene: symbol C11036
- all-trans-Retinoyl-beta-glucuronide: symbol C11061
- 1,2-Dibromoethane: symbol C11088
- 2-Methoxy-estradiol-17beta 3-glucuronide: symbol C11131
- 2-Methoxyestrone 3-glucuronide: symbol C11132
- Estrone glucuronide: symbol C11133
- Testosterone glucuronide: symbol C11134
- Androsterone glucuronide: symbol C11135
- Etiocholan-3alpha-ol-17-one 3-glucuronide: symbol C11136
- TCE epoxide: symbol C11148
- Dichloroacetate: symbol C11149
- Trichloroacetate: symbol C11150
- 1-Diphosinositol pentakisphosphate: symbol C11174
- S-(PGA1)-glutathione: symbol C11304
- trans,trans,cis-Geranylgeranyl diphosphate: symbol C11356
- Ubiquinone-10: symbol C11378
- (+)-trans-Carveol: symbol C11409
- Formyl-L-methionyl peptide: symbol C11439
- Methionyl peptide: symbol C11440
- 4,4-Dimethyl-5alpha-cholesta-8,14,24-trien-3beta-ol: symbol C11455
- DNA containing guanine: symbol C11475
- Sugar: symbol C11477
- Nucleoside diphosphate: symbol C11479
- Holo-Lys2: symbol C11482
- 4alpha-Methyl-5alpha-ergosta-8,14,24(28)-trien-3beta-ol: symbol C11508
- 3beta-Hydroxy-4beta-methyl-5alpha-cholest-7-ene-4alpha-carbaldehyde: symbol C11509
- Diphospho-myo-inositol polyphosphate: symbol C11524
- myo-Inositol polyphosphate: symbol C11525
- 5-PP-InsP5: symbol C11526
- 3-(Acyloxy)acyl group of bacterial toxin: symbol C11547
- 3-Hydroxyacyl group of bacterial toxin: symbol C11548
- [Heparan sulfate]-glucosamine 3-sulfate: symbol C11553
- 1-Phosphatidyl-1D-myo-inositol 3,4-bisphosphate: symbol C11554
- 1D-myo-Inositol 1,4,5,6-tetrakisphosphate: symbol C11555
- Anandamide: symbol C11695
- beta-Naphthol: symbol C11713
- alpha-Naphthol: symbol C11714
- 5-Hydroxyisourate: symbol C11821
- Sugar 1-phosphate: symbol C11828
- 4,6-Dideoxy-4-oxo-dTDP-D-glucose: symbol C11907
- Perillic acid: symbol C11924
- trans-2-Methyl-5-isopropylhexa-2,5-dienoyl-CoA: symbol C11945
- cis-2-Methyl-5-isopropylhexa-2,5-dienoyl-CoA: symbol C11946
- 3-Hydroxy-2,6-dimethyl-5-methylene-heptanoyl-CoA: symbol C11947
- Dihydroceramide: symbol C12126
- (-)-Epigallocatechin: symbol C12136
- Phytosphingosine: symbol C12144
- Phytoceramide: symbol C12145
- Aminofructose 6-phosphate: symbol C12214
- Iminoerythrose 4-phosphate: symbol C12215
- Ecgonine methyl ester: symbol C12448
- 5-Aminopentanal: symbol C12455
- 4-Hydroxyphenyl acetate: symbol C13636
- Hydrobromic acid: symbol C13645
- Dopamine 3-O-sulfate: symbol C13690
- 2-Arachidonoylglycerol: symbol C13856
- 1,1-Dichloroethylene: symbol C14039
- 1-Nitronaphthalene: symbol C14040
- 5-Carboxy-2-pentenoyl-CoA: symbol C14144
- (3S)-3-Hydroxyadipyl-CoA: symbol C14145
- alpha-Tocotrienol: symbol C14153
- S-(Hydroxymethyl)glutathione: symbol C14180
- 4-Bromophenol: symbol C14453
- 6beta-Hydroxytestosterone: symbol C14497
- 9-Hydroxybenzo[a]pyrene: symbol C14556
- 20-HETE: symbol C14748
- 19(S)-HETE: symbol C14749
- 5,6-EET: symbol C14768
- 8,9-EET: symbol C14769
- 11,12-EET: symbol C14770
- 14,15-EET: symbol C14771
- 5,6-DHET: symbol C14772
- 8,9-DHET: symbol C14773
- 11,12-DHET: symbol C14774
- 14,15-DHET: symbol C14775
- 16(R)-HETE: symbol C14778
- 9(S)-HETE: symbol C14779
- 15H-11,12-EETA: symbol C14781
- 11,12,15-THETA: symbol C14782
- 1,2-Naphthoquinone: symbol C14783
- 1,2-Dihydroxy-3,4-epoxy-1,2,3,4-tetrahydronaphthalene: symbol C14784
- 1,4-Dihydroxynaphthalene: symbol C14785
- (1R,2S)-Naphthalene 1,2-oxide: symbol C14786
- (1S,2R)-Naphthalene 1,2-oxide: symbol C14787
- 1-Nitrosonaphthalene: symbol C14788
- N-Hydroxy-1-aminonaphthalene: symbol C14789
- 1-Naphthylamine: symbol C14790
- (1R)-Hydroxy-(2R)-glutathionyl-1,2-dihydronaphthalene: symbol C14791
- (1S)-Hydroxy-(2S)-glutathionyl-1,2-dihydronaphthalene: symbol C14792
- (1R)-Glutathionyl-(2R)-hydroxy-1,2-dihydronaphthalene: symbol C14793
- (1R)-Hydroxy-(2R)-N-acetyl-L-cysteinyl-1,2-dihydronaphthalene: symbol C14796
- (1R)-N-Acetyl-L-cysteinyl-(2R)-hydroxy-1,2-dihydronaphthalene: symbol C14797
- (1S)-Hydroxy-(2S)-N-acetyl-L-cysteinyl-1,2-dihydronaphthalene: symbol C14798
- (1R,2R)-3-[(1,2-Dihydro-2-hydroxy-1-naphthalenyl)thio]-2-: symbol C14799
- 1-Nitronaphthalene-5,6-oxide: symbol C14800
- 1-Nitro-5,6-dihydroxy-dihydronaphthalene: symbol C14801
- 1-Nitronaphthalene-7,8-oxide: symbol C14802
- 1-Nitro-7-hydroxy-8-glutathionyl-7,8-dihydronaphthalene: symbol C14803
- 1-Nitro-7-glutathionyl-8-hydroxy-7,8-dihydronaphthalene: symbol C14804
- 1-Nitro-5-hydroxy-6-glutathionyl-5,6-dihydronaphthalene: symbol C14805
- 1-Nitro-5-glutathionyl-6-hydroxy-5,6-dihydronaphthalene: symbol C14806
- 11H-14,15-EETA: symbol C14813
- 11,14,15-THETA: symbol C14814
- Fe2+: symbol C14818
- Fe3+: symbol C14819
- 9(10)-EpOME: symbol C14825
- 12(13)-EpOME: symbol C14826
- 9(S)-HPODE: symbol C14827
- GDP-4-keto-6-L-deoxygalactose: symbol C14830
- Bromobenzene-3,4-oxide: symbol C14839
- Bromobenzene-2,3-oxide: symbol C14840
- 2-Bromophenol: symbol C14841
- Bromobenzene-2,3-dihydrodiol: symbol C14842
- 4-Bromocatechol: symbol C14843
- Bromobenzene-3,4-dihydrodiol: symbol C14844
- 4-Bromophenol-2,3-epoxide: symbol C14845
- 4-Bromo-3,5-cyclohexadiene-1,2-dione: symbol C14846
- 3,4-Dihydro-3-hydroxy-4-S-glutathionyl bromobenzene: symbol C14847
- 2,3-Dihydro-2-S-glutathionyl-3-hydroxy bromobenzene: symbol C14848
- Benzo[a]pyrene-9,10-oxide: symbol C14849
- Benzo[a]pyrene-7,8-oxide: symbol C14850
- Benzo[a]pyrene-4,5-oxide: symbol C14851
- Benzo[a]pyrene-7,8-diol: symbol C14852
- Benzo[a]pyrene-7,8-dihydrodiol-9,10-oxide: symbol C14853
- 9-Hydroxybenzo[a]pyrene-4,5-oxide: symbol C14854
- 4,5-Dihydro-4-hydroxy-5-S-glutathionyl-benzo[a]pyrene: symbol C14855
- 7,8-Dihydro-7-hydroxy-8-S-glutathionyl-benzo[a]pyrene: symbol C14856
- 1,1-Dichloroethylene epoxide: symbol C14857
- 2,2-Dichloroacetaldehyde: symbol C14858
- Chloroacetyl chloride: symbol C14859
- 2,2-Dichloro-1,1-ethanediol: symbol C14860
- S-(2,2-Dichloro-1-hydroxy)ethyl glutathione: symbol C14861
- 2-S-Glutathionyl acetate: symbol C14862
- 2-(S-Glutathionyl)acetyl glutathione: symbol C14863
- S-(2-Chloroacetyl)glutathione: symbol C14864
- 2-(S-Glutathionyl)acetyl chloride: symbol C14865
- Chloral: symbol C14866
- Dichloroacetyl chloride: symbol C14867
- S-(1,2-Dichlorovinyl)glutathione: symbol C14868
- Trichloroethanol glucuronide: symbol C14869
- 2-Bromoacetaldehyde: symbol C14870
- S-(Formylmethyl)glutathione: symbol C14871
- Thiodiacetic acid: symbol C14872
- Thiodiacetic acid sulfoxide: symbol C14873
- Glutathione episulfonium ion: symbol C14874
- S-(2-Hydroxyethyl)glutathione: symbol C14875
- S-(2-Hydroxyethyl)-N-acetyl-L-cysteine: symbol C14876
- S-[2-(N7-Guanyl)ethyl]-N-acetyl-L-cysteine: symbol C14877
- (Gal)2 (GlcA)1 (GlcNAc)1 (Xyl)1 (Ser)1: symbol C15656
- (GlcN)1 (Ino)1: symbol C15658
- alloxan: symbol CE0074
- D,L-amino acid anion: symbol CE0078
- arachidate: symbol CE0102
- acylcarnitine: symbol CE0194
- ceramide d18:1(4c): symbol CE0219
- 5beta-cholestane-3alpha,7alpha,12alpha,27-tetraol: symbol CE0232
- 5beta-cholestane-3alpha,7alpha,27-triol: symbol CE0233
- docosahexaenoate: symbol CE0328
- 12-hydroxyeicosatetraenoate: symbol CE0347
- 15(S)-hydroxyeicosatetraenoate: symbol CE0349
- gama-L-glutamyl-L-alanine: symbol CE0469
- (R)-glycerol 1-acetate: symbol CE0520
- 2,3-dioxo-D-gulonate: symbol CE0573
- 3-oxolaur-cis-5-enoyl-CoA: symbol CE0692
- 3-oxolaur-6-cis-enoyl-CoA: symbol CE0693
- cis-laur-5-enoyl-CoA: symbol CE0695
- 3-oxolinoleoyl-CoA: symbol CE0713
- malonic dialdehyde: symbol CE0737
- 3-oxomyrist-7-enoyl-CoA: symbol CE0782
- cis-myrist-7-enoyl-CoA: symbol CE0784
- cis,cis-myristo-5,8-dienoyl-CoA: symbol CE0785
- NO2-: symbol CE0812
- cis,cis-palmito-7,10-dienoyl-CoA: symbol CE0849
- palmitoleate: symbol CE0850
- palmitoleoyl-CoA: symbol CE0852
- 3-oxopalmitoleoyl-CoA: symbol CE0853
- plasmenate: symbol CE0926
- pristanate: symbol CE0932
- 6-oxo-prostaglandin F1alpha: symbol CE0955
- N1,N8-diacetylspermidine: symbol CE1059
- cis-(3S)-hydroxytetradec-7-enoyl-CoA: symbol CE1102
- vitamin A2: symbol CE1162
- D-xylulose-1-phosphate: symbol CE1186
- dihomo-gama-linolenoyl-CoA: symbol CE1241
- 12S-HHT: symbol CE1243
- 5-S-cysteinyldopa: symbol CE1261
- 5-(S-L-cysteinyl)-dopaquinone: symbol CE1262
- benzothiazine: symbol CE1264
- 5beta-cholestane-3alpha,7alpha,12alpha,25-tetrol: symbol CE1272
- 5beta-cholestane-3alpha,7alpha,12alpha,24S,25-pentol: symbol CE1273
- 3alpha,7alpha,12alpha,25-tetrahydroxy-5beta-cholestane-24-one: symbol CE1274
- 5beta-cholestane-3alpha,7alpha,12alpha,23,25-pentol: symbol CE1277
- 5beta-cholestane-3alpha,7alpha,12alpha,25,27-pentol: symbol CE1278
- 5beta-cholestane-3alpha,7alpha,12alpha,24R,25-pentol: symbol CE1279
- 3beta-hydroxy-5-cholestene-27-oate: symbol CE1292
- 27alpha-hydroxy-7-dehydrocholesterol: symbol CE1293
- 27alpha-hydroxy-8-dehydrocholesterol: symbol CE1294
- 8-dehydrocholesterol: symbol CE1297
- 3beta-hydroxy-5-cholestenal: symbol CE1298
- N-acetyl-L-cysteine: symbol CE1310
- 24,25-Dihydroxyvitamin D3: symbol CE1337
- 18-Hydroxycortisol: symbol CE1342
- 18-Oxocortisol: symbol CE1343
- 19-Hydroxydeoxycorticosterone: symbol CE1347
- 19-oxo-deoxycorticosterone: symbol CE1349
- 19-oic-deoxycorticosterone: symbol CE1350
- 17alpha-hydroxypregnenolone sulfate: symbol CE1352
- 6beta-hydroxyprogesterone: symbol CE1353
- 2beta-hydroxytestosterone: symbol CE1356
- 11beta-hydroxytestosterone: symbol CE1358
- cholesterol sulfate: symbol CE1360
- 1,2,3,4-tetrahydroisoquinoline: symbol CE1395
- homocysteine thiolactone: symbol CE1401
- 11,12-epoxy-(5Z,8Z,14Z)-eicosatrienoate: symbol CE1434
- 14,15-epoxy-(5Z,8Z,11Z)-eicosatrienoate: symbol CE1435
- 11-dehydrothromboxane B2: symbol CE1447
- 11-hydroxyeicosatetraenoate: symbol CE1450
- N-acetyl-L-alanine: symbol CE1554
- N-acetyl-L-asparagine: symbol CE1556
- 5,6-indolequinone-2-carboxylate: symbol CE1562
- deoxycholoyl-CoA: symbol CE1589
- 9-cis-retinoate: symbol CE1617
- gama-L-glutamyl-L-alpha-aminobutyrate: symbol CE1661
- gama-glutamylglutathione: symbol CE1665
- dehydrodolichol: symbol CE1714
- 9-cis-retinol: symbol CE1754
- 4-hydroxyvitamin A1: symbol CE1761
- 1-deoxy-1-(N6-lysino)-D-fructose: symbol CE1787
- 5-hydroxytryptophol: symbol CE1918
- (+)-gama-tocopherol: symbol CE1924
- 3'-carboxy-alpha-chromanol: symbol CE1925
- gama-carboxyethyl-hydroxychroman: symbol CE1926
- gama-tocotrienol: symbol CE1928
- spermine monoaldehyde: symbol CE1935
- spermine dialdehyde: symbol CE1936
- spermic acid 1: symbol CE1937
- spermic acid 2: symbol CE1938
- spermidine monoaldehyde 1: symbol CE1939
- spermidine monoaldehyde 2: symbol CE1940
- isoputreanine: symbol CE1941
- spermidic acid: symbol CE1942
- spermidine dialdehyde: symbol CE1943
- 1-pyrroline: symbol CE1944
- cyanosulfurous acid anion: symbol CE1950
- tetrahydrobiopterin-4a-carbinolamine: symbol CE1951
- 4-hydroxy-3-nitrophenylacetate: symbol CE1957
- 4-hydroxy-2-nonenal: symbol CE2006
- hypothiocyanite: symbol CE2011
- N-arachidonoylglycine: symbol CE2020
- 3-methylcrotonoylglycine: symbol CE2026
- beta-hydroxy-beta-methylbutyrate: symbol CE2028
- trans-2,3-dehydropristanoyl-CoA: symbol CE2038
- 9,10-hydroxyoctadec-12(Z)-enoate: symbol CE2047
- 9,10-epoxyoctadec-12(Z)-enoate: symbol CE2048
- 12,13-hydroxyoctadec-9(Z)-enoate: symbol CE2049
- 12,13-epoxyoctadec-9(Z)-enoate: symbol CE2050
- 20-oxo-leukotriene B4: symbol CE2053
- 20-carboxy-leukotriene-B4: symbol CE2054
- 20-dihydroxyleukotriene B4: symbol CE2056
- trans-4,5-epoxy-2(E)-decenal: symbol CE2061
- acetylcarnosine: symbol CE2065
- putreanine: symbol CE2072
- 5-oxo-(6E,8Z,11Z,14Z)-eicosatetraenoic acid: symbol CE2084
- N-acetyl-S-[2-carboxy-1-(1 H-imidazol-4-yl)ethyl]-L-cysteine: symbol CE2088
- S-[2-carboxy-1-(1 H-imidazol-4-yl)ethyl]-L-cysteine: symbol CE2089
- 3-hydroxykynurenine-O-beta-D-glucoside: symbol CE2095
- lipoyllysine: symbol CE2102
- cyclic 3-hydroxymelatonin: symbol CE2119
- 6-hydroxymelatonin sulfate: symbol CE2120
- methyl indole-3-acetate: symbol CE2122
- 1,2,3,4-tetrahydro-beta-carboline: symbol CE2152
- 6-hydroxy-1,2,3,4-tetrahydro-beta-carboline: symbol CE2153
- 12(S)-hydroxy-(5Z,8Z,10E,14Z)-eicosatetraenoate: symbol CE2154
- 10-hydroxy-6,8,12-octadecatrienoate: symbol CE2158
- 13-hydroxy-5,8,11-octadecatrienoate: symbol CE2162
- 13-hydroxy-(9Z,11E)-octadecadienoate: symbol CE2163
- 11-hydroxy-7,9-hexadecadienoate: symbol CE2164
- 9-hydroxy-5,7-tetradecadienoate: symbol CE2165
- 6,7-dihydroxy-1,2,3,4-tetrahydroisoquinoline: symbol CE2172
- N-methyl-4,6,7-trihydroxy-1,2,3,4-tetrahydroisoquinoline: symbol CE2173
- 4,6,7-trihydroxy-1,2,3,4-tetrahydroisoquinoline: symbol CE2174
- 3-O-methyldopa: symbol CE2176
- 4-hydroxy-17beta-estradiol: symbol CE2179
- 4-hydroxyestrone: symbol CE2180
- 2-methoxy-17beta-estradiol: symbol CE2182
- 2-hydroxy-3-methoxy-17beta-estradiol: symbol CE2183
- 2-hydroxy-3-methoxyestrone: symbol CE2184
- 4-methoxy-17beta-estradiol: symbol CE2186
- 4-methoxyestrone: symbol CE2189
- (R)-1,2-dimethyl-5,6-dihydroxy-tetrahydroisoquinoline: symbol CE2196
- 23S,25-dihydroxyvitamin D3: symbol CE2201
- 23S,25,26-trihydroxyvitamin D3: symbol CE2202
- 25-hydroxyvitamin D3-26,23-lactol: symbol CE2203
- 25-hydroxyvitamin D3-26,23-lactone: symbol CE2204
- 1alpha,24R,25-trihydroxyvitamin D3: symbol CE2205
- 24-oxo-1alpha,25-dihydroxyvitamin D3: symbol CE2206
- 24-oxo-1alpha,23,25-trihydroxyvitamin D3: symbol CE2207
- 5alpha-androstane-3alpha,17beta-diol: symbol CE2209
- allopregnanolone: symbol CE2211
- trans-docos-2-enoyl-CoA: symbol CE2242
- trans-eicos-2-enoyl-CoA: symbol CE2243
- trans-octadec-2-enoyl-CoA: symbol CE2244
- trans-tetracos-2-enoyl-CoA: symbol CE2245
- 3-hydroxydocosanoyl-CoA: symbol CE2246
- 3-hydroxyeicosanoyl-CoA: symbol CE2247
- 3-hydroxyoctadecanoyl-CoA: symbol CE2248
- 3-hydroxytetracosanoyl-CoA: symbol CE2249
- 3-oxodocosanoyl-CoA: symbol CE2250
- 3-oxoeicosanoyl-CoA: symbol CE2251
- 3-oxooctadecanoyl-CoA: symbol CE2252
- 3-oxotetracosanoyl-CoA: symbol CE2253
- docosanoyl-CoA: symbol CE2254
- tetracosanoyl-CoA: symbol CE2257
- (5Z,8Z,11Z,13E)-(15S)-15-Hydroperoxyeicosa-5,8,11,13-tetraenoate: symbol CE2260
- 9-hydroxy-10-O-D-glucuronoside-12Z-octadecenoate: symbol CE2303
- 10-hydroxy-octadec-12Z-enoate-9-beta-D-glucuronide: symbol CE2304
- 12-hydroxy-13-O-D-glucuronoside-octadec-9Z-enoate: symbol CE2305
- 12-O-D-glucuronoside-13-hydroxyoctadec-9Z-enoate: symbol CE2306
- 4,4-dimethylcholesta-8(9),14-dien-3beta-ol: symbol CE2313
- 4,4-dimethylcholesta-8(9)-en-3beta-ol: symbol CE2314
- cholesta-8(9)-en-3beta-ol: symbol CE2315
- cholesta-5,7,24-trien-3beta-ol: symbol CE2321
- 7alpha-hydroxy-3-oxo-4-cholestenoic acid anion: symbol CE2345
- (3S,7R,11R)-phytanate: symbol CE2414
- (2S,6R,10R)-pristanate: symbol CE2416
- 3(S)-hydroxy-5Z,8Z-tetradecadienoyl-CoA: symbol CE2417
- (3S)-3-hydroxy-cis,cis-palmito-7,10-dienoyl-CoA: symbol CE2418
- (3S)-3-hydroxydodec-cis-6-enoyl-CoA: symbol CE2420
- (3S)-3-hydroxylinoleoyl-CoA: symbol CE2421
- 3-oxo-cis,cis-7,10-hexadecadienoyl-CoA: symbol CE2422
- 3-oxo-cis,cis-5,8-tetradecadienoyl-CoA: symbol CE2424
- cis-deca-4-enoyl-CoA: symbol CE2431
- trans-2-cis,cis-5,8-tetradecatrienoyl-CoA: symbol CE2432
- trans,cis,cis-2,7,10-hexadecatrienoyl-CoA: symbol CE2433
- trans,cis,cis-2,9,12-octadecatrienoyl-CoA: symbol CE2434
- trans,cis-deca-2,4-dienoyl-CoA: symbol CE2435
- 2E,6Z,9Z,12Z-octadecatetraenoyl-CoA: symbol CE2437
- 3(S)-hydroxy-6Z,9Z,12Z-octadecatrienoyl-CoA: symbol CE2438
- 3-oxo-6Z,9Z,12Z-octadecatrienoyl-CoA: symbol CE2439
- 4Z,7Z,10Z-hexadecatrienoyl-CoA: symbol CE2440
- 2E,4Z,7Z,10Z-hexadecatetraenoyl-CoA: symbol CE2441
- 3Z,7Z,10Z-hexadecatrienoyl-CoA: symbol CE2442
- 6-trans-leukotriene B4: symbol CE2445
- 6E-12-epi-LTB4: symbol CE2446
- 11,12-dihydroxy-5(E),7(E),9(E),14(Z)-eicosatetraenoate: symbol CE2449
- 11-cis-eicosenoate: symbol CE2510
- 13-docosenoate: symbol CE2512
- 15-tetracosenoate: symbol CE2513
- (8Z,11Z,14Z)-eicosatrienoic acid: symbol CE2516
- 15-hydroxy-(8Z,11Z,13E)-eicosatrienoate: symbol CE2537
- 9-hydroxyoctadecadienoate: symbol CE2539
- timnodonate: symbol CE2540
- lignocerate: symbol CE2547
- 15(R)-Hydroxy-(5Z,8Z,11Z,13E)-eicosatetraenoate: symbol CE2565
- 5(S),6(S)-epoxy-15(R)-hydroxyeicosatetraenoate: symbol CE2566
- 5(S),6(S)-epoxy-15(S)-hydroxy-7E,9E,11Z,13E-eicosatetraenoic acid anion: symbol CE2567
- 15-epi-lipoxin A4: symbol CE2568
- 15-epi-lipoxin B4: symbol CE2569
- Ganglioside GM1b: symbol CE2570
- 4-hydroperoxy-2-nonenal: symbol CE2576
- 4-oxo-2-nonenal: symbol CE2577
- trans,cis-hexadeca-2,9-dienoyl-CoA: symbol CE2591
- (S)-3-hydroxypalmitoleoyl-CoA: symbol CE2592
- trans,cis-myristo-2,7-dienoyl-CoA: symbol CE2594
- trans,cis-dodeca-2,5-dienoyl-CoA: symbol CE2596
- 3(S)-3-hydroxydodecen-(5Z)-oyl-CoA: symbol CE2597
- 2-hydroxyamino-3,8-dimethylimidazo[4,5-f]quinoxaline: symbol CE2615
- 2-hydroxyamino-MeIQx-N2-(beta-1-glucosiduronyl)-2-hydroxyamino-3,8-dimethylimidazo[4,5-f]quinoxaline: symbol CE2616
- quinonoid dihydrobiopterin: symbol CE2705
- 5,6-dihydroxyeicosatrienoic acid anion: symbol CE2716
- 8,9-dihydroxyeicosatrienoic acid anion: symbol CE2717
- 11,12-dihydroxyeicosatrienoic acid anion: symbol CE2718
- 14,15-dihydroxyeicosatrienoic acid anion: symbol CE2719
- 9,10-epoxy-(6Z,12Z)-octadecadienoic acid: symbol CE2725
- 7,8-epoxy-(4Z,10Z)-hexadecadienoic acid: symbol CE2726
- 5,6-epoxy-(8Z)-tetradecenoic acid: symbol CE2727
- 10,11-epoxy-(4Z,7Z)-hexadecadienoic acid: symbol CE2728
- 8,9-epoxy-(5Z)-tetradecenoic acid: symbol CE2729
- 12,13-epoxy-(6Z,9Z)-octadecadienoic acid: symbol CE2730
- gonadotropin releasing hormone: symbol CE2750
- dynorphin A (1-5): symbol CE2751
- 3,3',5' - triiodothyronine: symbol CE2754
- maltopentaose: symbol CE2835
- maltoheptaose: symbol CE2837
- maltononaose: symbol CE2838
- maltodecaose: symbol CE2839
- fructoselysine 3-phosphate: symbol CE2846
- fructoseglycine: symbol CE2847
- fructoseglycine ketone 3-phosphate: symbol CE2848
- dynorphin A 1-8: symbol CE2858
- dynorphin A: symbol CE2859
- neurotensin 1-10: symbol CE2862
- neurotensin 11-13: symbol CE2863
- 3,3'-diiodo-L-thyronine: symbol CE2866
- 3,3',5'-triiodo-L-thyronine 4'-O-sulfate: symbol CE2868
- 3,5,3'-triiodo-L-thyronine 4'-O-sulfate: symbol CE2869
- 3,3'-diiodo-L-thyronine 4'-O-sulfate: symbol CE2870
- L-Thyroxine sulfate: symbol CE2871
- 3',5'-diiodo-L-thyronine: symbol CE2872
- 3',5'-diiodo-L-thyronine 4'-O-sulfate: symbol CE2873
- 3'-monoiodo-L-thyronine: symbol CE2874
- 3'-monoiodo-L-thyronine 4'-O-sulfate: symbol CE2875
- 3',5'-diiodo-L-thyronine-beta-D-glucuronoside: symbol CE2876
- 3,5,3',5'-tetraiodo-L-thyronine-beta-D-glucuronoside: symbol CE2877
- 3,3',5'-triiodo-L-thyronine-beta-D-glucuronoside: symbol CE2878
- 3,5,3'-triiodo-L-thyronine-beta-D-glucuronoside: symbol CE2879
- 3,3'-diiodo-L-thyronine-beta-D-glucuronoside: symbol CE2880
- 3,5,3',5'-tetraiodothyroacetate: symbol CE2881
- 3,3',5'-triiodothyroacetate: symbol CE2882
- 3,5,3'-triiodothyroacetate: symbol CE2883
- 3',5'-diiodothyroacetate: symbol CE2884
- 3,5,3',5'-tetraiodothyroacetate-beta-D-glucuronoside: symbol CE2885
- 3,3',5'-triiodothyroacetate-beta-D-glucuronoside: symbol CE2886
- 3,5,3'-triiodothyroacetate-beta-D-glucuronoside: symbol CE2887
- 3',5'-diiodothyroacetate-beta-D-glucuronoside: symbol CE2888
- dynorphin A (6-8): symbol CE2890
- dynorphin B: symbol CE2891
- beta-casomorphin: symbol CE2915
- neocasomorphin: symbol CE2916
- apelin-13: symbol CE2917
- o-methylhippurate: symbol CE2934
- xanthurenate-8-O-beta-D-glucoside: symbol CE2947
- di-oxoxanthurenate: symbol CE2948
- oxoxanthurenate: symbol CE2949
- 13-cis-retinoate: symbol CE2952
- rac-5,6-epoxy-retinoate: symbol CE2953
- 4-oxo-all-trans-retinoate: symbol CE2954
- all-trans-3,4-didehydroretinoate: symbol CE2955
- 4-hydroxy-all-trans-retinoate: symbol CE2956
- 18-hydroxy-all-trans-retinoate: symbol CE2957
- rac-5,6-epoxy-retinoyl-beta-D-glucuronide: symbol CE2958
- 13-cis-retinoyl-beta-D-glucuronide: symbol CE2959
- rac-4-hydroxy-4-O-(beta-D-glucuronide)-all-trans-retinoate: symbol CE2960
- 4-hydroxy-all-trans-retinyl acetate: symbol CE2961
- rac-4-hydroxy-4-O-(beta-D-glucuronide)-all-trans-retinyl acetate: symbol CE2962
- 5,6-epoxy-13-cis-retinoate: symbol CE2963
- 5,8-epoxy-13-cis-retinoate: symbol CE2964
- 3beta,7alpha-dihydroxy-5-cholestenoate: symbol CE3038
- ganglioside GQ1c: symbol CE3056
- ganglioside GQ1b: symbol CE3061
- fructose 3-phosphate: symbol CE3074
- sorbitol 3-phosphate: symbol CE3075
- 4-(2-amino-3-hydroxyphenyl)-4-oxobutanoic acid O-glucoside: symbol CE3086
- beta-carboline: symbol CE3087
- glutathionyl-3-hydroxykynurenine glucoside: symbol CE3092
- (-)-epigallocatechin sulfate: symbol CE3122
- (-)-epicatechin sulfate: symbol CE3123
- (-)-delta-(3',4',5'-trihydroxyphenyl)-gama-valerolactone 3'-sulfate: symbol CE3126
- (-)-5-(3,4,5-trihydroxyphenyl)-gama-valerolactone: symbol CE3134
- 9-cis-4-oxo-13,14-dihydro-retinoate: symbol CE3136
- 1-(1,2,3,4,5-pentahydroxypent-1-yl)-1,2,3,4-tetrahydro-beta-carboline-3-carboxylate: symbol CE3140
- 1-lyso-2-arachidonoyl-phosphatidate: symbol CE3481
- 20-trihydroxy-leukotriene-B4: symbol CE3554
- (-)-delta-(3',4',5'-trihydroxyphenyl)-gama-valerolactone 4'-sulfate: symbol CE3808
- (-)-delta-(3',4',5'-trihydroxyphenyl)-gama-valerolactone 3',4'-disulfate: symbol CE3809
- (-)-delta-(3',4',5'-trihydroxyphenyl)-gama-valerolactone 3',5'-disulfate: symbol CE3810
- (-)-delta-(3',4',5'-trihydroxyphenyl)-gama-valerolactone 3',4',5'-trisulfate: symbol CE3811
- hypochlorite: symbol CE4633
- 17beta-estradiol sulfate: symbol CE4712
- dynorphin A 9-17: symbol CE4716
- beta-casomorphin (1-6): symbol CE4722
- neocasomorphin (1-5): symbol CE4723
- apelin (1-12): symbol CE4724
- dynorphin B (10-13): symbol CE4753
- dynorphin B (6-9): symbol CE4754
- pregnenolone sulfate: symbol CE4764
- glycerophosphoserine: symbol CE4770
- nisinate: symbol CE4786
- NAD(P)H: symbol CE4787
- acetamidopropanal: symbol CE4788
- (3S)-3-hydroxy-cis-8-tetradecenoyl-CoA: symbol CE4790
- 3(S)-hydroxy-dihomo-gama-linolenoyl-CoA: symbol CE4791
- 3-oxo-cis-8-tetradecenoyl-CoA: symbol CE4792
- 3-oxo-dihomo-gama-linolenoyl-CoA: symbol CE4793
- cis-6-dodecenoyl-CoA: symbol CE4794
- 2-trans-cis,cis,cis,cis-4,8,11,14-eicosapentaenoyl-CoA: symbol CE4795
- 3-oxo-(2S)-methylisocapryloyl-CoA: symbol CE4796
- 2(R),6-dimethyl-heptanoyl-CoA: symbol CE4797
- 2(S),6-dimethyl-heptanoyl-CoA: symbol CE4798
- 2,6-dimethyl-trans-2-heptenoyl-CoA: symbol CE4799
- 3(S)-hydroxy-2(S),6-dimethyl-heptanoyl-CoA: symbol CE4800
- 3(S)-hydroxy-4(R),8-dimethyl-nonanoyl-CoA: symbol CE4801
- 3(S)-hydroxy-4-methyl-pentanoyl-CoA: symbol CE4802
- 3-oxo-4(R),8-dimethyl-nonanoyl-CoA: symbol CE4803
- 3-oxo-4-methyl-pentanoyl-CoA: symbol CE4804
- 4(R),8-dimethyl-nonanoyl-CoA: symbol CE4805
- 4(R),8-dimethyl-trans-2-nonenoyl-CoA: symbol CE4806
- 4-methyl-trans-2-pentenoyl-CoA: symbol CE4807
- 4-methyl-pentanoyl-CoA: symbol CE4808
- alpha-linolenoyl-CoA: symbol CE4809
- 3(S)-hydroxy-all-cis-8,11,14,17-eicosatetraenoyl-CoA: symbol CE4810
- 3-keto-eicosa-8,11,14,17-all-cis-tetraenoyl-CoA: symbol CE4811
- eicosa-2E,8Z,11Z,14Z,17Z-pentaenoyl-CoA: symbol CE4812
- eicosa-5,8,11,14,17-all-cis-pentaenoyl-CoA: symbol CE4813
- (8Z,11Z,14Z,17Z)-eicosatetraenoyl-CoA: symbol CE4814
- stearidonoyl-CoA: symbol CE4815
- 2-trans-9,12,15,18,21-all-cis-tetracosahexaenoyl-CoA: symbol CE4816
- 3(S)-hydroxy-docosa-7,10,13,16,19-all-cis-pentaenoyl-CoA: symbol CE4817
- 3(S)-hydroxy-tetracosa-9,12,15,18,21-all-cis-pentaenoyl-CoA: symbol CE4818
- 3-oxo-docosa-7,10,13,16,19-all-cis-pentaenoyl-CoA: symbol CE4819
- 3-oxo-all-cis-6,9,12,15,18-tetracosapentaenoyl-CoA: symbol CE4820
- 2-trans-7,10,13,16,19-all-cis-docosahexaenoyl-CoA: symbol CE4821
- docosa-7,10,13,16,19-all-cis-pentaenoyl-CoA: symbol CE4822
- tetracosa-6,9,12,15,18,21-all-cis-hexaenoyl-CoA: symbol CE4823
- tetracosa-9,12,15,18,21-all-cis-pentaenoyl-CoA: symbol CE4824
- (3S)-hydroxy-tetracosa-6,9,12,15,18,21-all-cis-hexaenoyl-CoA: symbol CE4825
- 3-oxo-all-cis-6,9,12,15,18,21-tetracosahexaenoyl-CoA: symbol CE4826
- docosa-4,7,10,13,16,19-all-cis-hexaenoyl-CoA: symbol CE4827
- trans-2-all-cis-6,9,12,15,18,21-tetracosaheptaenoyl-CoA: symbol CE4828
- adrenoyl-CoA: symbol CE4829
- 2-trans-9,12,15,18-all-cis-tetracosapentaenoyl-CoA: symbol CE4830
- 3(S)-hydroxy-docosa-7,10,13,16-all-cis-tetraenoyl-CoA: symbol CE4831
- 3(S)-hydroxy-tetracosa-6,9,12,15,18-all-cis-pentaenoyl-CoA: symbol CE4832
- 3-oxo-docosa-7,10,13,16-all-cis-tetraenoyl-CoA: symbol CE4833
- 3-oxo-tetracosa-9,12,15,18-all-cis-tetraenoyl-CoA: symbol CE4834
- 2E,7Z,10Z,13Z,16Z-docosapentaenoyl-CoA: symbol CE4835
- tetracosa-6,9,12,15,18-all-cis-pentaenoyl-CoA: symbol CE4836
- tetracosa-9,12,15,18-all-cis-tetraenoyl-CoA: symbol CE4837
- trans-2-all-cis-6,9,12,15,18-tetracosahexaenoyl-CoA: symbol CE4838
- 6,9,12,15,18-all-cis-tetracosapentaenoate: symbol CE4839
- (3S)-hydroxy-eicosa-cis,cis-11,14-dienoyl-CoA: symbol CE4840
- 3-oxoeicosa-cis,cis-11,14-dienoyl-CoA: symbol CE4841
- trans,cis,cis-2,11,14-eicosatrienoyl-CoA: symbol CE4842
- cis,cis-11,14-eicosadienoyl-CoA: symbol CE4843
- 3(S)-hydroxy-10,13,16-all-cis-docosatrienoyl-CoA: symbol CE4844
- 3-oxo-docosa-cis,cis,cis-10,13,16-trienoyl-CoA: symbol CE4845
- trans,cis,cis,cis-2,10,13,16-docosatetraenoyl-CoA: symbol CE4846
- cis,cis,cis-10,13,16-docosatrienoyl-CoA: symbol CE4847
- 3(S)-hydroxy-docosa-10,13,16,19-all-cis-tetraenoyl-CoA: symbol CE4848
- 3(S)-hydroxy-tetracosa-12,15,18,21-all-cis-tetraenoyl-CoA: symbol CE4849
- 3-oxo-docosa-10,13,16,19-all-cis-tetraenoyl-CoA: symbol CE4850
- 3-oxo-tetracosa-12,15,18,21-all-cis-tetraenoyl-CoA: symbol CE4851
- trans,cis,cis,cis,cis-2,10,13,16,19-docosapentaenoyl-CoA: symbol CE4852
- trans,cis,cis,cis,cis-2,12,15,18,21-tetracosapentaenoyl-CoA: symbol CE4853
- all-cis-10,13,16,19-docosatetraenoyl-CoA: symbol CE4854
- all-cis-12,15,18,21-tetracosatetraenoyl-CoA: symbol CE4855
- 3alpha,7alpha,12alpha-trihydroxy-5beta-cholestan-27-al: symbol CE4872
- 5beta-cholestane-3alpha,7alpha,12alpha,27,27-pentaol: symbol CE4874
- delta12-Prostaglandin J2: symbol CE4876
- 15-deoxy-prostaglandin J2: symbol CE4877
- Prostaglandin E2 ethanolamide: symbol CE4878
- nitryl chloride: symbol CE4881
- dopaminochrome: symbol CE4888
- N-methylsalsolinol: symbol CE4890
- 13'-carboxy-gama-tocopherol: symbol CE4898
- noladin ether: symbol CE4922
- N-acetyl-leukotriene E4: symbol CE4936
- 2,3-dinor-thromboxane B2: symbol CE4938
- isovalerylglycine: symbol CE4968
- isobutyrylglycine: symbol CE4969
- 2-methylbutyrylglycine: symbol CE4970
- Prostaglandin PGE2 glyceryl ester: symbol CE4980
- 10,11-dihydro-leukotriene B4: symbol CE4987
- 10,11-dihydro-12-epi-leukotriene B4: symbol CE4988
- 20-OH-10,11-dihydro-leukotriene B4: symbol CE4989
- 12-oxo-leukotriene B4: symbol CE4990
- 10,11-dihydro-12R-hydroxy-leukotriene C4: symbol CE4993
- 10,11-dihydro-12R-hydroxy-leukotriene D4: symbol CE4994
- 10,11-dihydro-12R-hydroxy-leukotriene E4: symbol CE4995
- cholecystokinin-8 sulfate: symbol CE5005
- cholecystokinin-8: symbol CE5006
- 4-oxovitamin A1: symbol CE5012
- 14-hydroxy-4,14-retro-retinol: symbol CE5013
- anhydroretinol: symbol CE5014
- 13,14-dihydroxy-retinol: symbol CE5016
- ubiquinol-10: symbol CE5017
- alpha-tocopheryl hydroquinone: symbol CE5021
- alpha-tocopheryl quinone: symbol CE5022
- 5-S-glutathionyl-dopamine: symbol CE5025
- 5-S-glutathionyl-L-DOPA: symbol CE5026